MNXR178530: RXN0-921.c

Reaction: glycolate + G7546-MONOMER = MONOMER0-562
Not balanced or not checked.
Compounds:
- glycolate (MNXM222; chebi:29805), C2H3O3, charge -1, SMILES O=C([O-])CO
- G7546-MONOMER (MNXM521736; seedM:cpd29280)
- MONOMER0-562 (MNXM570893; seedM:cpd29397)

The same reaction in each source database:
- ModelSEED rxn28798 (RXN0-921.c): Glycolate + G7546-MONOMER = MONOMER0-562
